Pathway figure: Ongoing resolution of duplicate gene functions shapes the diversification of a metabolic network
Paper: Ongoing resolution of duplicate gene functions shapes the diversification of a metabolic network. Meihua Christina Kuang, et al. eLife. 2016;5:e19027. PMC5089864, F1
Possible Homo sapiens genes, matched automatically to the figure's text: GAL, PGM1, PGM2

Caption: (A) The GAL regulatory network. (B) The GAL or Leloir metabolic pathway. The colors show the amino acid identity of each component compared to their S. cerevisiae homologs (full data in ). Proteins with two homologs in S. uvarum are split into two parts: Gal1/Gal3 and Gal80/Gal80b (also known as Sbay_12.142 [] or 670.20 []) are two pairs of paralogs from a WGD event, while Gal2/Gal2b (also known as Sbay_10.165 [] or 672.62 []) are paralogs from a recent tandem duplication event ().DOI: http://dx.doi.org/10.7554/eLife.19027.00310.7554/eLife.19027.004Figure 1—source data 1.Amino acid identity and GAL gene composition between S. uvarum and S. cerevisiae GAL network.Quantitative data underlying .DOI: http://dx.doi.org/10.7554/eLife.19027.004
